A compound

## Properties
  Formula: C3H8N2O
  Exact mass: 88.0637
  Mol weight: 88.11

## Reactions
  3,6,8-Trimethylallantoin + 2 H2O <=> this compound + N-Methylurea + Glyoxylate (R07982)

## Pathways
  Caffeine metabolism (map00232)
  Microbial metabolism in diverse environments (map01120)

The compound described above: N,N'-Dimethylurea
KEGG compound C16364
Also called: 1,3-Dimethylurea

## Cross-references
  CAS: 96-31-1
  PubChem: 47205672
  PDB-CCD: MMU[PDBj]
  NIKKAJI: J4.720A
